Cytochalasin B
Rattus norvegicus, Comparative Toxicogenomics Database, MeSH D003571

Cytochalasin B results in increased expression of protein:
- Fis1, Hspa5 (PMID 26732598)

Cytochalasin B binds to protein:
- Slc2a2 (PMID 10825458)

Interactions in context:
- IMMLG5521 inhibits the reaction [[Platelet Activating Factor co-treated with Cytochalasin B] results in increased secretion of GUSB protein] (PMID 23850278)
- [Platelet Activating Factor co-treated with Cytochalasin B] results in increased secretion of GUSB protein (PMID 23850278)
- Cytochalasin B inhibits the reaction [INS1 protein inhibits the reaction [Epinephrine results in increased transport of Fatty Acids, Nonesterified]] (PMID 15172182)
- Cytochalasin B inhibits the reaction [SLC2A2 protein results in increased uptake of 3-O-Methylglucose] (PMID 10825458)
- Mercuric Chloride inhibits the reaction [Cytochalasin B binds to SLC2A2 protein] (PMID 10825458)

Effects on cell and tissue processes:
- Cytochalasin B inhibits the reaction [Vitamin A results in increased membrane lipid catabolic process], in Sertoli Cells, Cells, Cultured (PMID 17203241)
- Cytochalasin B inhibits the reaction [Vitamin A results in increased regulation of mitochondrial membrane potential], in Sertoli Cells, Cells, Cultured (PMID 17203241)
- Cytochalasin B inhibits the reaction [Vitamin A results in increased response to oxidative stress], in Sertoli Cells, Cells, Cultured (PMID 17203241)
